Organism: Homo sapiens

Components:
1. BMI1 (Polycomb complex protein BMI-1, UniProt P35226)
2. RING1 (E3 ubiquitin-protein ligase RING1, UniProt Q06587)
3. YAF2 (YY1-associated factor 2, UniProt Q8IY57)

EC: 2.3.2.27
Evidence: biological system reconstruction evidence based on inference from background scientific knowledge used in manual assertion (ECO:0005547)
References: PMID 33202645, PMID 22325352

Complex: Non-canonical polycomb repressive complex 1.4, RING1-YAF2 variant
Complex Portal accession: CPX-2274
Also called: Non-canonical PRC1 complex; ncPRC1.4 complex

E3 ubiquitin-protein ligase that acts as a transcriptional repressor by mediating the monoubiquitination of Lys-119 of histone H2A, compacting chromatin, stalling RNA polymerase II and transcriptionally silencing genes critical for development.

Properties: The RING1 and PCGF component associate through extensive contacts between partially hydrophilic surfaces of their RING fingers, forming a heterodimeric RING ubiquitin ligase.

Gene Ontology: chromatin (GO:0000785); heterochromatin formation (GO:0031507); PRC1 complex (GO:0035102); negative regulation of DNA-templated transcription (GO:0045892); histone ubiquitin ligase activity (H2A-K119 specific) (GO:0140862)